Dld (MGI:MGI:107450)
Organism: Mus musculus
Type: Gene Ontology causal activity model

Annotated activities:
- Dld has dihydrolipoyl dehydrogenase (NADH) activity; occurs in liver [mutant phenotype: PMID 9405644]
- Dld acts causally upstream of or within mitochondrial electron transport, NADH to ubiquinone [mutant phenotype: PMID 15009635]
- Dld acts causally upstream of or within gastrulation [mutant phenotype: PMID 9405644]
- Dld acts causally upstream of or within sperm capacitation [direct assay: PMID 15888450]
- Dld acts causally upstream of or within proteolysis [direct assay: PMID 17404228]
- Dld acts causally upstream of or within regulation of membrane potential [mutant phenotype: PMID 15009635]
- Dld acts causally upstream of or within pyruvate decarboxylation to acetyl-CoA (occurs in liver) [curator inference: PMID 9405644]
- Dld acts causally upstream of or within pyruvate decarboxylation to acetyl-CoA [sequence orthology: GO_REF:0000008]
Other statements:
- Dld (contributes to obsolete pyruvate dehydrogenase (NAD+) activity (occurs in liver)) [curator inference: PMID 9405644]
- Dld (contributes to obsolete pyruvate dehydrogenase (NAD+) activity) [sequence orthology: GO_REF:0000008]
- Dld (located in acrosomal matrix (part of sperm)) [direct assay: PMID 15888450]
- Dld (located in cilium) [direct assay: PMID 15888450]
- Dld (located in mitochondrion (part of brain)) [high throughput direct assay: PMID 14651853]
- Dld (located in mitochondrion (part of heart)) [high throughput direct assay: PMID 14651853]
- Dld (located in mitochondrion (part of liver)) [high throughput direct assay: PMID 14651853]
- Dld (located in mitochondrion (part of metanephros)) [high throughput direct assay: PMID 14651853]
- Dld (located in mitochondrion (part of spermatocyte)) [direct assay: PMID 15888450]
- Dld (located in mitochondrion) [high throughput direct assay: PMID 18614015]
- Dld (part of pyruvate dehydrogenase complex) [sequence orthology: GO_REF:0000008]